# Cristae formation

Organism: Homo sapiens
Source: MitoCarta3.0 (Rath et al. 2021, PMID:33174596)

Members (4):
- ATP5MG (ATP synthase membrane subunit g): (inner membrane)
- OPA1 (OPA1 mitochondrial dynamin like GTPase): (inner membrane)
- ATP5ME (ATP synthase membrane subunit e): (inner membrane)
- ATP5MK (ATP synthase membrane subunit k): (inner membrane)

Further genes annotated to more specific terms (7):
- APOO (apolipoprotein O)
- APOOL (apolipoprotein O like)
- CHCHD3 (coiled-coil-helix-coiled-coil-helix domain containing 3)
- CHCHD6 (coiled-coil-helix-coiled-coil-helix domain containing 6)
- IMMT (inner membrane mitochondrial protein)
- MICOS10 (mitochondrial contact site and cristae organizing system subunit 10)
- MICOS13 (mitochondrial contact site and cristae organizing system subunit 13)

Parent terms: is a Mitochondrial dynamics and surveillance
Child terms with annotated genes: MICOS complex (7)
